Relations of Homo sapiens CCDC13 in Comparative Toxicogenomics Database, through Pathway Commons
This database curates links between chemicals and genes. Its gene-to-gene pairs are inferred by rule, often only because both genes are linked to the same chemical, so the cited papers may not show a direct effect.

CCDC13 has its expression controlled by NOG [PMID 27188386].
CCDC13 is affected by 2-palmitoylglycerol [PMID 37199045]; Licochalcone B [PMID 33647349]; N(alpha)-methyl-L-tryptophan [PMID 31054353]; benzo[a]pyrene [PMID 27901495]; bisphenol A [PMID 31601247]; butanal [PMID 26079696]; dicrotophos [PMID 28302478]; dorsomorphin [PMID 27188386]; entinostat [PMID 26272509, 27188386]; fulvestrant [PMID 31601247]; ozone [PMID 35430440]; pentanal [PMID 26079696]; phenylmercury acetate [PMID 26272509, 27188386]; tris(2-butoxyethyl) phosphate [PMID 29024780].